# QRFP43 (43RFa)
Type: peptide

Targets:
- QRFP receptor [Qrfpr] (agonist, full agonist, non-selective; pEC50 7.1-7.4; mouse; This range compares the A and B isoforms of mouse Qrfpr.; PMID 16648250)
- QRFP receptor [Qrfpr] (agonist, full agonist, non-selective; pIC50 7.8-9.3; rat; PMID 16648250, 12960173, 14657341)
- QRFP receptor [QRFPR] (agonist, full agonist, non-selective; pEC50 6.9-8.6; human; PMID 16500002, 23396314)